One subsystem of Haecon_GEMv05, a genome-scale metabolic model of Haemonchus contortus: 19 reactions and 11 genes.

- ribose-5-phosphate <-> ribulose-5-phosphate in the endoplasmic reticulum. D-ribose-5-phosphate aldose-ketose-isomerase (EC 5.3.1.6), encoded by V3C99_002802. PMID 14690456, 14988808, 15234337, 2843500.
- ribose-1-phosphate <-> ribose-5-phosphate in the cytosol. D-Ribose 1,5-phosphomutase (EC 5.4.2.2, 5.4.2.7), encoded by V3C99_000120. PMID 14953458, 3023765, 5769188, 8050998.
- ATP + ribose-5-phosphate -> AMP + H+ + PRPP in the cytosol. ATP:D-ribose-5-phosphate diphosphotransferase (EC 2.7.6.1), encoded by V3C99_002320. PMID 11101685, 7572345.
- ribose-5-phosphate <-> ribulose-5-phosphate in the cytosol. D-ribose-5-phosphate aldose-ketose-isomerase (EC 5.3.1.6), encoded by V3C99_002802. PMID 14690456, 14988808, 15234337, 2843500.
- D-xylulose-5-phosphate <-> ribulose-5-phosphate in the cytosol. D-Ribulose-5-phosphate 3-epimerase (EC 5.1.3.1), encoded by V3C99_001770. PMID 15234337, 234468, 2843500.
- D-xylulose-5-phosphate + ribose-5-phosphate <-> D-glyceraldehyde 3-phosphate + sedoheptulose-7-phosphate in the cytosol. sedoheptulose-7-phosphate:D-glyceraldehyde-3-phosphate glycolaldehyde transferase (EC 2.2.1.1), encoded by V3C99_009802. PMID 13385248, 2495942.
- D-xylulose-5-phosphate + erythrose-4-phosphate <-> fructose-6-phosphate + D-glyceraldehyde 3-phosphate in the cytosol. D-Fructose 6-phosphate:D-glyceraldehyde-3-phosphate glycolaldehyde transferase (EC 2.2.1.1), encoded by V3C99_009802. PMID 234468, 2495942, 2843500, 3089282, 5141430, 7115375, 7154948, 9924800.
- D-glyceraldehyde 3-phosphate + sedoheptulose-7-phosphate <-> erythrose-4-phosphate + fructose-6-phosphate in the cytosol. sedoheptulose-7-phosphate:D-glyceraldehyde-3-phosphate glyceronetransferase (EC 2.2.1.2), encoded by V3C99_009213. PMID 8549825.
- ATP + sedoheptulose-7-phosphate -> ADP + H+ + sedoheptulose-1,7-bisphosphate in the cytosol. ATP:Sedoheptulose 7-phosphate 1-phosphotransferase (EC 2.7.1.11), encoded by V3C99_017204. PMID 4084320, 4272358.
- ATP + sedoheptulose <-> ADP + H+ + sedoheptulose-7-phosphate in the cytosol. ATP:sedoheptulose 7-phosphate (EC 2.7.1.14), encoded by V3C99_001868.
- 6-phospho-D-gluconate + NADP+ -> CO2 + NADPH + ribulose-5-phosphate in the endoplasmic reticulum. 6-phospho-D-gluconate:NADP+ 2-oxidoreductase (decarboxylating) (EC 1.1.1.44), encoded by V3C99_007329. PMID 12398160, 1504088, 15558954, 16756494, 2753047, 3943305, 6212636, 7194116, 7225115, 7623792.
- 2-deoxy-D-ribose-1-phosphate <-> 2-deoxy-D-ribose-5-phosphate in the cytosol. 2-deoxy-D-ribose 1-phosphate 1,5-phosphomutase (EC 5.4.2.7), encoded by V3C99_000120. PMID 3023765.
- glucose-6-phosphate + NADP+ -> glucono-1,5-lactone-6-phosphate + H+ + NADPH in the cytosol. Glucose 6-Phosphate Dehydrogenase (EC 1.1.1.49), encoded by V3C99_006666. PMID 13575411, 15774558, 16756494, 2753047, 4169027, 4382012. Harpers illustrated Biochemistry (2009) 28th edition pages 174-183, ISBN:9781282335806
- glucono-1,5-lactone-6-phosphate + H2O -> 6-phospho-D-gluconate + H+ in the cytosol. 6-Phospho-D-glucono-1,5-lactone lactonohydrolase (EC 3.1.1.31), encoded by V3C99_018725. PMID 3858849, 3932573, 6852020, 971315.
- 6-phospho-D-gluconate + NADP+ -> CO2 + NADPH + ribulose-5-phosphate in the cytosol. Phosphogluconate dehydrogenase (EC 1.1.1.44), encoded by V3C99_007329. PMID 12398160, 1504088, 15558954, 16756494, 2753047, 3943305, 6212636, 7194116, 7225115, 7623792, 4382012, 13575411. Harpers illustrated Biochemistry (2009) 28th edition pages 174-183, ISBN:9781282335806
- NAD+ + D-Arabitol <-> H+ + L-xylulose + NADH in the cytosol. L-Arabinitol 4-Dehydrogenase (EC 3.1.1.4), no gene assigned. PMID 16435225.
- H2O + Glycyl-Phenylalanine <-> glycine + phenylalanine in the cytosol. Hydrolysis of Glycylphenylalanine, no gene assigned. most probable reaction. added during gap filling.
- glucose-6-phosphate + NADP+ -> glucono-1,5-lactone-6-phosphate + H+ + NADPH in the endoplasmic reticulum. D-glucose-6-phosphate:NADP+ 1-oxidoreductase (EC 1.1.1.49), encoded by V3C99_006666. PMID 15774558, 16756494, 2753047, 4169027.
- glucono-1,5-lactone-6-phosphate + H+ + NADH <-> glucose-6-phosphate + NAD+ in the endoplasmic reticulum. D-glucose-6-phosphate:NAD+ 1-oxidoreductase (EC 3.1.1.31), encoded by V3C99_018725.

Subsystem: Pentose phosphate pathway